Organism: Bacillus subtilis subsp. subtilis str. 168
Source: RegPrecise 3
Regulator type: Transcription factor
Regulation mode: activator
Size: 2 genes in 1 operons
Method: comparative genomics reconstruction; positions are relative to the first gene's start codon

Regulated operons:
- bceA-bceB. Site: TGTGAC-(5)-TGTCAC at -106 (score 7.9). Genes: bceA (BSU30380): ABC transporter involved in bacitracin resistance (ATP-binding protein); bceB (BSU30370): ABC transporter involved in bacitracin resistance (permease).

Regulon: BceR regulon
Biological process: Bacitracin resistance
Effector: BceS, sensor histidine kinase (bacitracin)
Regulator family: OmpR
Regulator locus tag: BSU30400
Regulog: BceR - Bacillales
